Kinetic measurements of one enzymatic reaction
Mycobacterium tuberculosis: phenylacetone monooxygenase (EC 1.14.13.92), ethA (P9WNF9). Source: The prodrug activator EtaA from Mycobacterium tuberculosis is a Baeyer-Villiger monooxygenase (PMID 14610090).
  - forward direction; recombinant; pH 8.5, 25 °C; kcat 0.023 s^-1, concentration(unknown compound) 1e-06 M, concentration(NADPH) 0.0002 M, Km(2-Dodecanone) 0.0002 M

Reaction: H+ + NADPH + O2 + 2-Dodecanone <-> H2O + NADP+ + Methyl decanoate + Nonyl acetate (SABIO-RK)
MetaNetX Reaction: MNXR133679